Organism: Synechococcus sp. (strain WH7803)

Sub-pathway: 5-aminolevulinate from L-glutamyl-tRNA(Glu)
Step 1 of 2: Glutamyl-tRNA reductase, gene hemA (SynWH7803_1299), UniProt A5GLB0, EC 1.2.1.70
  (S)-4-amino-5-oxopentanoate + tRNA(Glu) + NADP(+) = L-glutamyl-tRNA(Glu) + NADPH + H(+) [RHEA:12344]
  Function: Catalyzes the NADPH-dependent reduction of glutamyl-tRNA(Glu) to glutamate 1-semialdehyde (GSA).
  Evidence for the pathway: by sequence model
Step 2 of 2: Glutamate-1-semialdehyde 2,1-aminomutase, gene hemL (SynWH7803_1821), UniProt A5GMT2, EC 5.4.3.8
  (S)-4-amino-5-oxopentanoate = 5-aminolevulinate [RHEA:14265]
  Cofactors: pyridoxal 5'-phosphate
  Location: Cytoplasm
  Evidence for the pathway: by sequence model

Sub-pathway: coproporphyrinogen-III from 5-aminolevulinate
Step 4 of 4: Uroporphyrinogen decarboxylase, gene hemE (SynWH7803_0755), UniProt A5GJR6, EC 4.1.1.37
  uroporphyrinogen III + 4 H(+) = coproporphyrinogen III + 4 CO2 [RHEA:19865]
  Location: Cytoplasm
  Function: Catalyzes the decarboxylation of four acetate groups of uroporphyrinogen-III to yield coproporphyrinogen-III.
  Evidence for the pathway: by sequence model

Pathway: protoporphyrin-IX biosynthesis (porphyrin-containing compound metabolism) in Synechococcus sp. (strain WH7803).
